RHEA:43660: propanoyl-CoA + hydrogencarbonate + ATP = methylmalonyl-CoA + ADP + phosphate + H(+)

Left side:
- propanoyl-CoA [propionyl-CoA(4−)]: CHEBI:57392; formula C24H36N7O17P3S, charge -4; SMILES CCC(=O)SCCNC(=O)CCNC(=O)[C@H](O)C(C)(C)COP(=O)([O-])OP(=O)([O-])OC[C@H]1O[C@@H](n2cnc3c(N)ncnc32)[C@H](O)[C@@H]1OP(=O)([O-])[O-]
- hydrogencarbonate: CHEBI:17544; formula CHO3, charge -1; SMILES O=C([O-])O
- ATP [ATP(4−)]: CHEBI:30616; formula C10H12N5O13P3, charge -4; SMILES Nc1ncnc2c1ncn2[C@@H]1O[C@H](COP(=O)([O-])OP(=O)([O-])OP(=O)([O-])[O-])[C@@H](O)[C@H]1O
Right side:
- methylmalonyl-CoA [methylmalonyl-CoA(5−)]: CHEBI:59916; formula C25H35N7O19P3S, charge -5; SMILES CC(C(=O)[O-])C(=O)SCCNC(=O)CCNC(=O)[C@H](O)C(C)(C)COP(=O)([O-])OP(=O)([O-])OC[C@H]1O[C@@H](n2cnc3c(N)ncnc32)[C@H](O)[C@@H]1OP(=O)([O-])[O-]
- ADP [ADP(3−)]: CHEBI:456216; formula C10H12N5O10P2, charge -3; SMILES Nc1ncnc2c1ncn2[C@@H]1O[C@H](COP(=O)([O-])OP(=O)([O-])[O-])[C@@H](O)[C@H]1O
- phosphate [hydrogenphosphate]: CHEBI:43474; formula HO4P, charge -2; SMILES O=P([O-])([O-])O
- H(+) [hydron]: CHEBI:15378; formula H, charge 1; SMILES [H+]
Reaction SMILES (left to right): CCC(=O)SCCNC(=O)CCNC(=O)[C@H](O)C(C)(C)COP(=O)([O-])OP(=O)([O-])OC[C@H]1O[C@@H](N2C=NC3=C2N=CN=C3N)[C@H](O)[C@@H]1OP(=O)([O-])[O-].O=C([O-])O.NC1=NC=NC2=C1N=CN2[C@@H]1O[C@H](COP(=O)([O-])OP(=O)([O-])OP(=O)([O-])[O-])[C@@H](O)[C@H]1O>>CC(C(=O)[O-])C(=O)SCCNC(=O)CCNC(=O)[C@H](O)C(C)(C)COP(=O)([O-])OP(=O)([O-])OC[C@H]1O[C@@H](N2C=NC3=C2N=CN=C3N)[C@H](O)[C@@H]1OP(=O)([O-])[O-].NC1=NC=NC2=C1N=CN2[C@@H]1O[C@H](COP(=O)([O-])OP(=O)([O-])[O-])[C@@H](O)[C@H]1O.O=P([O-])([O-])O.[H+]
Status: approved, chemically balanced.

Literature: PMID:16354663, PMID:17114269
